Pathway analysis of the E2-regulated genes associated with the ERA and ERBeta-binding site clusters
Integrative genomics of gene and metabolic regulation by estrogen receptors α and β, and their coregulators. Zeynep Madak-Erdogan, et al. Mol Syst Biol. 2013;9:676-676. PMC3964312, Figure 5

Pathway analysis of the E2-regulated genes associated with the ERα and ERβ-binding site clusters. (A) Clustering of gene ontologies that are differentially enriched in ERα cells versus ERβ cells: ClueGO plugin of Cytoscape was used to identify differentially regulated GO terms between ERα and ERβ cells. (B) Expanded view of M-phase-associated clusters. (C) Expanded view of additional M-phase-associated clusters.

Automatic matches of the figure's words to Homo sapiens gene names (unchecked): MAPK12, MAPK3, MAPK13, MAPK14, MAPK10, MAPK11, MAPK9, MAPK8, MAPK1
